Reaction: Carboxymethylproline-CoA (MNXM167395) + H2O (WATER) = CoA (MNXM727276) + (2S,5S)-5-carboxymethylproline (MNXM9430)
Not balanced or not checked.
Compounds:
- Carboxymethylproline-CoA (MNXM167395; sabiorkM:21150)
- H2O (WATER; mnx:WATER), H2O, charge 0, SMILES [H]O[H]
- CoA (MNXM727276; chebi:57287), C21H32N7O16P3S, charge -4, SMILES CC(C)(COP(=O)([O-])OP(=O)([O-])OC[C@H]1O[C@@H](N2C=NC3=C2N=CN=C3N)[C@H](O)[C@@H]1OP(=O)([O-])[O-])[C@@H](O)C(=O)NCCC(=O)NCCS
- (2S,5S)-5-carboxymethylproline (MNXM9430; chebi:73962), C7H10NO4, charge -1, SMILES O=C([O-])C[C@@H]1CC[C@@H](C(=O)[O-])[NH2+]1

The same reaction in each source database:
- SABIO-RK: H2O + Carboxymethylproline-CoA = Coenzyme A + (2S,5S)-5-Carboxymethylproline

Names: carboxymethylproline synthase
EC numbers: 2.3.1.226 (carboxymethylproline synthase)
Source identifiers: SABIO-RK 7095
MetaNetX MNXR133185
